Pathway figure: MyD88-dependent and TRIF-dependent TLR signaling pathways
Paper: The Role of Toll-Like Receptors in Skin Host Defense, Psoriasis, and Atopic Dermatitis. Lixiang Sun, et al. J Immunol Res. 2019;2019:1824624. PMC6877906, F1
Text mining of the figure suggests these Homo sapiens genes: TLR5, TLR2, TLR6, TLR4, TIRAP, MYD88, IRAK2, IRAK1, IRAK4, TLR3, BTK, TLR7, TLR9, TLR8, TRAF6, TAB2, TAB3, TAB1, TRAF3, IRF7, IRF3, CD36, CD14, TLR1

Caption: MyD88-dependent and TRIF-dependent TLR signaling pathways. Ligand binding of TLRs by their respective ligands induces dimerization of TLRs and initiates MyD88-dependent or TRIF-dependent signaling cascades. The presence of coreceptors, such as CD14 for TLR2, TLR3, TLR4, TLR7, and TLR9, CD36 for TLR2 and TLR6, and CD44 for TLR4, promotes ligand binding efficiency to TLRs. MD2 is a receptor component associated with TLR4 and enables TLR4 to respond to LPS. Activation of TLR1-TLR2 by the lipopeptide Pam3CSK, TLR2-TLR6 by the lipopeptide Malp2, TLR5 by flagellin, or TLR4 by LPS recruits MyD88 through the adaptor molecule TIRAP. MyD88 then recruits and activates the IRAK complex, which in turn activates TRAF6, which serves as a platform to recruit and activate TAK1 in cooperation with TAB1-3. Once activated, TAK1 activates the IKK-NFκB pathway and the MAPK- (including P38, ERK1/2, and JNK) AP1 pathway. Activated NFκB or AP1 translocates to the nucleus, driving the transcription of genes encoding proinflammatory cytokines, antimicrobial peptides, and costimulatory molecules. Activation of endosomal TLR7 by ssRNA or guanosine, TLR8 by ssRNA, or TLR9 by CpG-DNA not only initiates the MyD88-TRAF6-dependent activation of AP1 and NFκB but also triggers the IRAK-, TRAF6-, TRAF3-, and IKKα-dependent activation of IRF7, translocation of which induces the transcription of type1 interferon genes including IFNα and IFNβ. In contrast, activation of TLR3 by dsRNA initiates the TRIF-dependent pathway, whereas TLR4 activation induces both MyD88- and TRIF-dependent pathways. Once recruited to the intracellular domain of TLRs by TRAM, TRIF initiates a TRAF3-dependent activation of the TBK1-type 1 IFN pathway and/or a TRAF6-dependent activation of the TAK1-proinflammatory cytokine pathway. The TRAF3-dependent activation of TBK1 and IKKε and TBK1-mediated activation of AKT result in the coordinate activation of the transcription factor IRF3, which translocates to the nucleus and induces the transcription of type 1 interferon genes upon activation. Pam3CSK4: tripalmitoyl-S-glycero-Cys-(Lys)4; Malp2: macrophage-activating lipopeptide-2; LPS: lipopolysaccharide; dsRNA: double-stranded RNA; ssRNA: single-stranded RNA; CpG: deoxycytidyl-phosphate-deoxyguanosine; MyD88: myeloid differentiation primary response gene 88; TIRAP: TIR domain-containing adaptor protein; TRAM: TRIF-related adaptor molecule; TRIF: TIR domain-containing adaptor inducing IFNβ; TRAF: TNFR-associated factor; IRAK: IL1R-associated kinase; TAK: transforming growth factor beta-activated kinase 1; TAB: TAK1-binding protein; IKK: inhibitor of nuclear factor kappa-B kinase; NFκB: nuclear factor kappa-light-chain-enhancer of activated B cells; IκB: inhibitor of NFκB; TBK1: TANK binding kinase 1; AMPs: antimicrobial peptides.
